SHOX2 (short stature homeobox 2)
Signalling relations curated in SPIKE. Organism: Homo sapiens.

- Upstream: NF-Y activates (+) SHOX2 by transcription regulation [Testa 2005, PMID 15647281]